Regulated entity: RNF212B
Type: protein
Organism: Homo sapiens
Identifier: A8MTL3
Protein name: E3 ubiquitin-protein ligase RNF212B

Curated causal relations that act on it:
1. Ub:E2 (complex: E2 conjugating enzyme, Ubiquitin) up-regulates the activity of RNF212B by ubiquitination.
  Evidence (PMID 34199813; Homo sapiens): The ubiquitination process is mediated sequentially by three classes of enzymes consisting of a Ub-activating enzyme E1, a Ub-conjugating enzyme E2, and a Ub ligase E3. Ub is first activated by E1 in an adenosine 5′-triphosphate (ATP)-dependent manner t